Organism: Mus musculus
Source: PhosphoSitePlus regulatory sites

Modified sites with a known effect (1):
- S279 phosphorylation: VAVSTCFsPRRAIDA | function: protein degradation; ubiquitination | PMID 37218508

Protein: Patl2 (protein associated with topoisomerase II homolog 2 (yeast))
UniProt: A2ARM1
